Reaction: O2 + 2-Methylpropanoyl-CoA <-> 2 H2O + 2-Methylprop-2-enoyl-CoA (SABIO-RK)